Ortholog: DNA ligase C
KEGG ortholog K29286
Symbol: ligC
EC: 6.5.1.1
